Pathway figure: Microbial metabolite effects on atrial remodeling
Paper: The gut–heart axis in atrial fibrillation: Pathophysiology, evidence, and therapeutic potential. Ameer Awashra, et al. Heart Rhythm O2. 2026 Mar;7(3). PMC13031028, F4

Caption: Microbial metabolite effects on atrial remodeling. Illustrates the specific effects of key gut-derived microbial metabolites on atrial tissue. These include profibrotic and proinflammatory actions of TMAO, oxidative and immune responses driven by indoxyl sulfate, anti-inflammatory effects of short-chain fatty acids, and the dual influence of bile acids through FXR and muscarinic pathways. These pathways converge to drive structural and electrophysiological remodeling associated with atrial fibrillation. FXR = farnesoid X receptor; NADPH = nicotinamide adenine dinucleotide phosphate; TMAO = trimethylamine N-oxide
